MNXR171651: (S)-8-oxocitronellyl enol cyclase [(+)-cis,cis-nepetalactol-forming]

Reaction: (S)-8-oxocitronellyl enol = cis-cis-nepetalactol
Mass and charge balanced.
Compounds:
- (S)-8-oxocitronellyl enol (MNXM747728; chebi:144481), C10H16O2, charge 0, SMILES C/C(C=O)=C\CC[C@H](C)/C=C/O
- cis-cis-nepetalactol (MNXM747731; chebi:144485), C10H16O2, charge 0, SMILES CC1=COC(O)[C@H]2[C@@H](C)CC[C@@H]12
EC numbers: 5.5.1.35 ((+)-cis,cis-nepetalactol synthase)

The same reaction in each source database:
- KEGG R12521 ((S)-8-oxocitronellyl enol cyclase [(+)-cis,cis-nepetalactol-forming]): (S)-8-Oxocitronellyl enol <=> (+)-cis,cis-Nepetalactol
- MetaCyc RXN-20746: (S)-8-oxocitronellyl enol => (+)-cis,cis-nepetalactol
- Rhea 61420: (S)-8-oxocitronellyl enol = cis-cis-nepetalactol
